SNORD67 (Homo sapiens): relations recorded in Comparative Toxicogenomics Database

SNORD67 is affected by versicolorin A [PMID 32106047].